Organism: Homo sapiens
Source: CellChatDB v2

Ligand -> receptor pairs (+ joins subunits):
1. CADM1 -> CADM1 (cell-cell contact; PMID 24503895)
2. CADM3 -> CADM3 (cell-cell contact; KEGG: hsa04514)
3. CADM1 -> NECTIN3 (cell-cell contact)
4. CADM3 -> CADM1 (cell-cell contact; PMID 33397712)
5. CADM3 -> CADM4 (cell-cell contact; PMID 33397712)
6. CADM3 -> EPB41L1 (cell-cell contact)
7. CADM3 -> NECTIN3 (cell-cell contact)
8. CRTAM -> CADM1 (cell-cell contact; PMID 26694968)

Ligand-side genes: CADM1 (Cell adhesion molecule 1); CADM3 (Cell adhesion molecule 3); CRTAM (Cytotoxic and regulatory T-cell molecule)
Receptor genes: CADM1 (Cell adhesion molecule 1); CADM3 (Cell adhesion molecule 3); CADM4 (Cell adhesion molecule 4); EPB41L1 (Band 4.1-like protein 1); NECTIN3 (Nectin-3)

Signalling family: CADM signalling